# Acalabrutinib maleate hydrate (JAN)
KEGG drug D12704
Also called: Acalabrutinib maleate monohydrate; Calquence (TN)

[Properties]
  Formula: C26H23N7O2. C4H4O4. H2O
  Exact mass: 599.2128
  Mol weight: 599.59

[Efficacy]
  Antineoplastic, Bruton's tyrosine kinase inhibitor

[Targets]
  BTK

[Pathways of the targets]
  Platelet activation (hsa04611)
  B cell receptor signaling pathway (hsa04662)

[Metabolism]
  Enzyme: CYP3A

[Class]
  Antineoplastic
  DG01918  Tyrosine kinase inhibitor
  DG02022  BTK inhibitor
  Metabolizing enzyme substrate
  DG01633  CYP3A/CYP3A4 substrate

[Classification]
  Anatomical Therapeutic Chemical (ATC) classification > L ANTINEOPLASTIC AND IMMUNOMODULATING AGENTS > L01 ANTINEOPLASTIC AGENTS > L01E PROTEIN KINASE INHIBITORS > L01EL Bruton's tyrosine kinase (BTK) inhibitors > L01EL02 Acalabrutinib
  Therapeutic category of drugs in Japan > 4  Agents affecting cellular function > 42  Antineoplastics > 429  Miscellaneous > 4291  Other Antitumors
  Drug groups > Antineoplastic > DG01918  Tyrosine kinase inhibitor > DG02022  BTK inhibitor > DG03089  Acalabrutinib
  Drug groups > Metabolizing enzyme substrate > DG01633  CYP3A/CYP3A4 substrate > DG03089  Acalabrutinib
  Target-based classification of drugs > Protein kinases > Non-receptor tyrosine kinases > TEC family > BTK
  New drug approvals in Japan [br08318.html] > Drugs with new active ingredients
  New drug approvals in the USA, Europe and Japan [br08328.html] > Approval dates by FDA, EMA and PMDA
  Drug metabolizing enzymes and transporters [br08309.html] > Drug metabolizing enzymes

[Comment]
  Therapeutic category: 4291
  ATC code: L01EL02
  Chemical structure group: DG03089
  Product (DG03089): D10893<JP/US> D12704<JP/US>

[Cross-references]
  CAS: 2641500-53-8
  PubChem: 497621117
